# amphiphysin
KEGG ortholog K12562
Symbol: AMPH

## Pathways
Endocytosis (map04144)
Fc gamma R-mediated phagocytosis (map04666)

## Diseases
Centronuclear myopathy (H00700)

## Functional classification
KEGG Orthology (KO) > Brite Hierarchies > Protein families: genetic information processing > Membrane trafficking
Membrane trafficking > Endocytosis > Clathrin-mediated endocytosis > Other core components
Membrane trafficking > Endocytosis > Bin/Amphiphysin/Rvs (BAR) family proteins > N-BAR proteins
Membrane trafficking > Others > Actin-binding proteins > Nucleation-promoting factors (NPFs)

## Genes in model organisms
Homo sapiens (human): AMPH, BIN1
Mus musculus (house mouse): Amph, Bin1
Drosophila melanogaster (fruit fly): Amph
Caenorhabditis elegans (nematode): amph-1
Saccharomyces cerevisiae (budding yeast): RVS167
Rattus norvegicus (rat): Bin1, Amph
Danio rerio (zebrafish): amph, bin1b, bin1a
Schizosaccharomyces pombe (fission yeast): hob1

## References
David C et al. Autoimmunity in stiff-Man syndrome with breast cancer is targeted to the C-terminal region of human amphiphysin, a protein similar to the yeast proteins,  Rvs167 and Rvs161. FEBS Lett 351:73-9 (1994) PMID:8076697
Ramjaun AR et al. Identification and characterization of a nerve terminal-enriched amphiphysin isoform. J Biol Chem 272:16700-6 (1997) PMID:9195986
Gold ES et al. Amphiphysin IIm, a novel amphiphysin II isoform, is required for macrophage phagocytosis. Immunity 12:285-92 (2000) doi:10.1016/S1074-7613(00)80181-8
